Zur regulon
Geobacter sp. M21, RegPrecise 3

Biological process: Zinc homeostasis
Effector: Zinc ion, (Zn2+)
Regulator family: FUR
Regulator locus tag: GM21_3601
Regulog: Zur - Desulfuromonadales
Regulator type: Transcription factor
Regulation mode: repressor
Size: 4 genes in 1 operons
Method: comparative genomics reconstruction; positions are relative to the first gene's start codon

Regulated operons:
Operon zur-znuA-znuC-znuB
  Site: TAAAACGAAATCATTTCCATTTA at -32 (score 7.5)
  zur (GM21_3601): Zinc uptake regulation protein Zur
  znuA (GM21_3600): Zinc ABC transporter, periplasmic-binding protein ZnuA
  znuC (GM21_3599): Zinc ABC transporter, ATP-binding protein ZnuC
  znuB (GM21_3598): Zinc ABC transporter, inner membrane permease protein ZnuB
